Possible Homo sapiens genes, matched automatically to the figure's text: HLA-DRB1, MTHFR, CBS

Caption: Schematic drawing of the 1-carbon methylation cycle. The methionine and the folate cycle, as well as the transulfuration pathway, are three interrelated routes involved in one-carbon metabolism, which is required for the synthesis of amino acids, neurotransmitters, and methylation of DNA and proteins. B6, vitB6; B12, vitB12; BH4, tetrahydrobiopterin; CBS, cystathionine-β-synthase; MAT, methionine adenosyltransferase; MS, methionine synthase; MT, methyltransferase; MTHFR, methylenetetrahydrofolate reductase; SAH, S-adenosylhomocysteine; SAHH, S-adenosylhomocysteine hydrolase; SAM, S-adenosylmethionine; SHMT, serine hydroxymethyltransferase; THF, tetrahydrofolate.
Paper: Vitamin B6 and Its Role in Cell Metabolism and Physiology. Marcelina Parra, et al. Cells. 2018 Jul;7(7):84. PMC6071262, F6
Pathway figure: Schematic drawing of the 1-carbon methylation cycle
